Pathway figure: Autoimmunity and autoinflammation: A systems view on signaling pathway dysregulation profiles
Paper: Autoimmunity and autoinflammation: A systems view on signaling pathway dysregulation profiles. Arsen Arakelyan, et al. PLoS One. 2017;12(11):e0187572. PMC5669448, F3
Text mining of the figure suggests these Homo sapiens genes: MVK, CAPS, HLA-DRB1

Caption: The nodes represent the diseases; the edges connect the disease portraits sharing the highest number of spots. The portraits are provided as thumbnails to each node. The graph is divided into the pink and the blue clusters using the walktrap community search algorithm, implemented in R package “igraph” [].
